Disease: Blepharophimosis-ptosis-epicanthus inversus syndrome
KEGG disease H00826
Category: Congenital malformation

Blepharophimosis-ptosis-epicanthus inversus syndrome (BPES) is a rare autosomal dominant disease. The cardinal feature of this disease is a complex eyelid/ocular malformation such as blepharophimosis, ptosis, epicanthus inversus and telecanthus. The horizontal shortening of the palpebral aperture can lead to amblyopia. It is caused by mutations in FOXL2 gene that is involved in palpebral and ovarian development. Some of the female patients have premature ovarian failure (POF) and this condition is classified as BPES type I. BPES with normal ovarian function is referred to as BPES type II.

Genes
FOXL2 (forkhead box L2)

Classification
Human diseases in ICD-11 classification > 20 Developmental anomalies > Multiple developmental anomalies or syndromes > LD21  Syndromes with eye anomalies as a major feature

Comment
Premature ovarian failure is described in H00627.

Cross-references
ICD-11: LD21.Y
MeSH: C562419
OMIM: 110100

References
Tyers AG. The blepharophimosis-ptosis-epicanthus inversus syndrome (BPES). Orbit 30:199-201 (2011) doi:10.3109/01676830.2010.547266
Graziadio C et al. Blepharophimosis-ptosis-epicanthus inversus syndrome. Pediatr Int 53:390-2 (2011) doi:10.1111/j.1442-200X.2010.03223.x
Fan JY et al. Functional study on a novel missense mutation of the transcription factor FOXL2 causes blepharophimosis-ptosis-epicanthus inversus syndrome (BPES). Mutagenesis 26:283-9 (2011) doi:10.1093/mutage/geq086
